Pathway: pyridoxine 5'-phosphate biosynthesis
Organism: Shewanella halifaxensis (strain HAW-EB4)

Class: Cofactor biosynthesis

Sub-pathway: pyridoxine 5'-phosphate from D-erythrose 4-phosphate
Step 1 of 5: D-erythrose-4-phosphate dehydrogenase, gene epd (Shal_0845), UniProt B0TUC0, EC 1.2.1.72
  D-erythrose 4-phosphate + NAD(+) + H2O = 4-phospho-D-erythronate + NADH + 2 H(+) [RHEA:12056]
  Location: Cytoplasm
  Function: Catalyzes the NAD-dependent conversion of D-erythrose 4-phosphate to 4-phosphoerythronate.
  Evidence for the pathway: by sequence model
Step 2 of 5: Erythronate-4-phosphate dehydrogenase, gene pdxB (Shal_2644), UniProt B0TKZ7, EC 1.1.1.290
  4-phospho-D-erythronate + NAD(+) = (R)-3-hydroxy-2-oxo-4-phosphooxybutanoate + NADH + H(+) [RHEA:18829]
  Location: Cytoplasm
  Function: Catalyzes the oxidation of erythronate-4-phosphate to 3-hydroxy-2-oxo-4-phosphonooxybutanoate.
  Evidence for the pathway: by sequence model
Step 3 of 5: Phosphoserine aminotransferase, gene serC (Shal_2041), UniProt B0TT41, EC 2.6.1.52
  O-phospho-L-serine + 2-oxoglutarate = 3-phosphooxypyruvate + L-glutamate [RHEA:14329]
  4-(phosphooxy)-L-threonine + 2-oxoglutarate = (R)-3-hydroxy-2-oxo-4-phosphooxybutanoate + L-glutamate [RHEA:16573]
  Cofactors: pyridoxal 5'-phosphate
  Location: Cytoplasm
  Function: Catalyzes the reversible conversion of 3-phosphohydroxypyruvate to phosphoserine and of 3-hydroxy-2-oxo-4-phosphonooxybutanoate to phosphohydroxythreonine.
  Evidence for the pathway: by sequence model
